Acetylornithine/succinyldiaminopimelate aminotransferase (argD, b3359, UniProt P18335); also called ACOAT, DapATase, Succinyldiaminopimelate transferase

Organism: Escherichia coli K-12 MG1655
EC: 2.6.1.11, 2.6.1.17
Location: Cytoplasm (Probable)
General function: Involved in transaminase activity
Specific function: Involved in both the arginine and lysine biosynthetic pathways

Metabolites:
alpha-Ketoglutarate; L-Glutamate; N-Acetyl-L-glutamate 5-semialdehyde; N-Acetylornithine; N-Succinyl-2-amino-6-ketopimelate; N-Succinyl-L,L-2,6-diaminopimelate; Oxoglutaric acid

Gene Ontology:
Function: binding; catalytic activity; cofactor binding; pyridoxal phosphate binding; transaminase activity; transferase activity; transferase activity, transferring nitrogenous groups
Process: arginine metabolic process; cellular amino acid and derivative metabolic process; cellular amino acid metabolic process; cellular metabolic process; glutamine family amino acid metabolic process; metabolic process

References:
PMID 9278503, PMID 16738553, PMID 2199330, PMID 10074354, PMID 9298646